MAGOHB: innate immunity interactions
Curated in InnateDB. Organism: Homo sapiens.

- AES interacts with MAGOHB (physical association). two hybrid, PMID 25416956